Pathway: 7,8-dihydroneopterin triphosphate biosynthesis
Organism: Vibrio cholerae serotype O1 (strain ATCC 39315 / El Tor Inaba N16961)

Class: Cofactor biosynthesis

Sub-pathway: 7,8-dihydroneopterin triphosphate from GTP
Step 1 of 1: GTP cyclohydrolase 1, gene folE (VC_A0616), UniProt Q9KLX5, EC 3.5.4.16
  GTP + H2O = 7,8-dihydroneopterin 3'-triphosphate + formate + H(+) [RHEA:17473]
  Evidence for the pathway: by sequence model
